MNXR151890: isethionate:ferricytochrome-c oxidoreductase

Reaction: 2-hydroxyethane-1-sulfonate + 2 Ferricytochrome c = 2 H(+) + sulfoacetaldehyde + 2 Ferrocytochrome c
Mass and charge balanced.
EC numbers: 1.1.2.-

The same reaction in each source database:
- KEGG R06981 (isethionate:ferricytochrome-c oxidoreductase): 2-Hydroxyethanesulfonate + 2 Ferricytochrome c <=> Sulfoacetaldehyde + 2 Ferrocytochrome c + 2 H+
